Automatic matches of the figure's words to Homo sapiens gene names (unchecked): GINS1, POLD3, GINS3, KCNK3, PRIM2, GINS4, GINS2, ERCC6L, NOL11, SMCHD1, PNN, OAS2, MCM10, WDHD1, MCMBP, PRIM1, DCLRE1B, NSRP1, SAFB2, BARD1, TRA2B, SRSF6, PRMT3, KIFC2, AK4, MCM5, MT1M, RBMX, CKAP2, WDR43, NCBP1, SRSF3, SRSF7, AP3M1, EGFR, CHD3, DDX39A, ARFGEF3, HNRNPH3, HMGB3, TRMT10C, HNRNPU, SRRT, NT5DC2, ALYREF, HES4, KCTD9, PLD3, CMSS1, MALAT1, EIF3M, PCF11, MTCL2, PPME1, ARSA, CRLF1, SLC67A1, PPIC, BLVRB, RAB31, CLSPN, PIM3, EXO5, TIPIN, MIB2, GJC1, LIN7C, FAIM, CLIP2, RIPK4, RIF1, PPM1D, TMX3, PSPC1

Caption: The top three networks enriched for genes with statistically significant interconnection between the molecules present in our dataset have been presented. The highest scoring network was: (A) Network 1: the connected genes correlated to RNA post-transcriptional modification, molecular transport and RNA trafficking (score = 54, focus molecules = 34) functions followed by (B) Network 2: genes are mainly involved in cellular assembly and organization (score = 49, focus molecules = 32) with EGFR occupying a central node, and (C) Network 3: genes engaged in cell cycle, DNA replication, recombination and repair (score = 41, focus molecules = 29). The NF-κB complex is one of the central node downregulated in this network. The legend explaining the edge type and node shape are given in the bottom right panel. Direct regulatory relationships are represented by solid lines and indirect regulatory networks by dashed lines as depicted in the legend.
Paper: Deep sequencing and in silico analyses identify MYB-regulated gene networks and signaling pathways in pancreatic cancer. Shafquat Azim, et al. Sci Rep. 2016;6:28446. PMC4926062, F2
Pathway figure: Deep sequencing and in silico analyses identify MYB-regulated gene networks and signaling pathways in pancreatic cancer
